Organism: Saccharomyces cerevisiae S288C
Source: Saccharomyces Genome Database (part 2 of 3)

- RPB9 (YGL070C), DNA-directed RNA polymerase II core subunit RPB9: chromatin immunoprecipitation-chip
- KXD1 (YGL079W), Kxd1p: chromatin immunoprecipitation-chip, cellular response to heat
- MAD1 (YGL086W), coiled-coil domain-containing protein MAD1: chromatin immunoprecipitation-chip, cellular response to heat
- MMS2 (YGL087C), E2 ubiquitin-conjugating protein MMS2: chromatin immunoprecipitation-chip, cellular response to heat
- SRM1 (YGL097W), Ran guanyl-nucleotide exchange factor: chromatin immunoprecipitation-chip, cellular response to heat
- SEH1 (YGL100W), Seh1p: chromatin immunoprecipitation-chip, cellular response to heat
- ARC1 (YGL105W), Arc1p: microarray RNA expression level
- MLC1 (YGL106W), Mlc1p: chromatin immunoprecipitation-chip, cellular response to heat
- COQ8 (YGL119W), protein kinase COQ8: chromatin immunoprecipitation-chip
- PRP43 (YGL120C), DEAH-box ATP-dependent RNA helicase PRP43: chromatin immunoprecipitation-chip
- SEC27 (YGL137W), coatomer subunit beta': chromatin immunoprecipitation-chip, cellular response to heat
- YGL138C, uncharacterized protein: chromatin immunoprecipitation-chip, cellular response to heat
- YGL140C, uncharacterized protein: chromatin immunoprecipitation-chip, cellular response to heat
- TIP20 (YGL145W), Tip20p: chromatin immunoprecipitation-chip, cellular response to heat
- RRT6 (YGL146C), Rrt6p: chromatin immunoprecipitation-chip, cellular response to heat
- NUT1 (YGL151W), Nut1p: chromatin immunoprecipitation-chip, cellular response to heat; chromatin immunoprecipitation-chip
- AMS1 (YGL156W), alpha-mannosidase: chromatin immunoprecipitation-chip, cellular response to heat
- AIM14 (YGL160W), putative metalloreductase: chromatin immunoprecipitation-chip
- YIP5 (YGL161C), Yip5p: chromatin immunoprecipitation-chip
- CUP2 (YGL166W), Cup2p: chromatin immunoprecipitation-chip, cellular response to heat
- SAE2 (YGL175C), ssDNA endodeoxyribonuclease SAE2: chromatin immunoprecipitation-chip, cellular response to heat
- GTS1 (YGL181W), Gts1p: chromatin immunoprecipitation-chip
- MND1 (YGL183C), Mnd1p: chromatin immunoprecipitation-chip
- RPS26A (YGL189C), 40S ribosomal protein eS26 RPS26A: microarray RNA expression level
- COX13 (YGL191W), cytochrome c oxidase subunit VIa: chromatin immunoprecipitation-chip
- YIP4 (YGL198W), Yip4p: chromatin immunoprecipitation-chip
- EMP24 (YGL200C), Emp24p: chromatin immunoprecipitation-chip
- VAM7 (YGL212W), Vam7p: chromatin immunoprecipitation-chip, cellular response to heat
- VRG4 (YGL225W), GDP-mannose transporter: chromatin immunoprecipitation-chip, cellular response to heat; microarray RNA expression level
- SHE10 (YGL228W), She10p: chromatin immunoprecipitation-chip, cellular response to heat
- HAP2 (YGL237C), transcription activator HAP2: chromatin immunoprecipitation-chip, cellular response to heat; chromatin immunoprecipitation-chip
- CSE1 (YGL238W), importin-alpha export receptor: chromatin immunoprecipitation-chip, cellular response to heat
- RTF1 (YGL244W), RNA polymerase-associated protein: chromatin immunoprecipitation-chip
- PDE1 (YGL248W), 3',5'-cyclic-nucleotide phosphodiesterase PDE1: chromatin immunoprecipitation-chip
- SWC4 (YGR002C), Swc4p: chromatin immunoprecipitation-chip, cellular response to heat
- CUL3 (YGR003W), cullin CUL3: chromatin immunoprecipitation-chip, cellular response to heat
- SEC9 (YGR009C), Sec9p: chromatin immunoprecipitation-chip, cellular response to heat
- MCY1 (YGR012W), putative cysteine synthase: chromatin immunoprecipitation-chip
- THG1 (YGR024C), tRNA guanylyltransferase: chromatin immunoprecipitation-chip, cellular response to heat
- YGR026W, uncharacterized protein: chromatin immunoprecipitation-chip, cellular response to heat
- RPS25A (YGR027C), 40S ribosomal protein eS25 RPS25A: microarray RNA expression level
- YGR027W-A, gag protein: microarray RNA expression level
- CAX4 (YGR036C), dolichyldiphosphatase: chromatin immunoprecipitation-chip, cellular response to heat
- ACB1 (YGR037C), long-chain fatty acid transporter ACB1: chromatin immunoprecipitation-chip, cellular response to heat
- YGR038C-A, gag protein: microarray RNA expression level
- NQM1 (YGR043C), sedoheptulose-7-phosphate:D-glyceraldehyde-3-phosphate transaldolase NQM1: chromatin immunoprecipitation-chip, cellular response to heat
- YGR045C, uncharacterized protein: chromatin immunoprecipitation-chip, cellular response to heat
- TAM41 (YGR046W), putative phosphatidate cytidylyltransferase: chromatin immunoprecipitation-chip, cellular response to heat
- UFD1 (YGR048W), polyubiquitin-binding protein UFD1: chromatin immunoprecipitation-chip, cellular response to heat
- FMP48 (YGR052W), protein kinase FMP48: chromatin immunoprecipitation-chip, cellular response to heat
- ERG25 (YGR060W), methylsterol monooxygenase: microarray RNA expression level
- PAC10 (YGR078C), tubulin-binding prefolding complex subunit PAC10: chromatin immunoprecipitation-chip, cellular response to heat; chromatin immunoprecipitation-chip
- YGR079W, uncharacterized protein: chromatin immunoprecipitation-chip
- TWF1 (YGR080W), twinfilin TWF1: chromatin immunoprecipitation-chip, cellular response to heat
- MRP13 (YGR084C), mitochondrial 37S ribosomal protein mS44 MRP13: chromatin immunoprecipitation-chip, cellular response to heat
- RPL11B (YGR085C), 60S ribosomal protein uL5 RPL11B: microarray RNA expression level
- CTT1 (YGR088W), catalase T: chromatin immunoprecipitation-chip, cellular response to heat
- YGR130C, uncharacterized protein: chromatin immunoprecipitation-chip, cellular response to heat
- PHB1 (YGR132C), prohibitin subunit PHB1: chromatin immunoprecipitation-chip, cellular response to heat; chromatin immunoprecipitation-chip
- PEX4 (YGR133W), E2 ubiquitin-protein ligase peroxin 4: chromatin immunoprecipitation-chip
- PRE9 (YGR135W), proteasome core particle subunit alpha 3: chromatin immunoprecipitation-chip, cellular response to heat
- CBF2 (YGR140W), Cbf2p: chromatin immunoprecipitation-chip, cellular response to heat
- BTN2 (YGR142W), Btn2p: chromatin immunoprecipitation-chip, cellular response to heat
- NAT2 (YGR147C), Nat2p: chromatin immunoprecipitation-chip
- YGR151C: microarray RNA expression level
- CYS4 (YGR155W), cystathionine beta-synthase CYS4: chromatin immunoprecipitation-chip, cellular response to heat
- PTI1 (YGR156W), cleavage polyadenylation factor subunit PTI1: chromatin immunoprecipitation-chip, cellular response to heat
- YGR161C-C, gag protein: microarray RNA expression level
- YGR161W-A, gag protein: microarray RNA expression level
- PUS6 (YGR169C), pseudouridine synthase PUS6: microarray RNA expression level
- YIP1 (YGR172C), transporter YIP1: chromatin immunoprecipitation-chip, cellular response to heat
- RBG2 (YGR173W), Rbg2p: chromatin immunoprecipitation-chip, cellular response to heat
- YGR176W: microarray RNA expression level
- OKP1 (YGR179C), Okp1p: chromatin immunoprecipitation-chip
- FYV8 (YGR196C), Fyv8p: chromatin immunoprecipitation-chip, cellular response to heat
- YPP1 (YGR198W), Ypp1p: chromatin immunoprecipitation-chip, cellular response to heat
- PMT6 (YGR199W), dolichyl-phosphate-mannose-protein mannosyltransferase PMT6: chromatin immunoprecipitation-chip, cellular response to heat
- YCH1 (YGR203W), phosphatase YCH1: chromatin immunoprecipitation-chip, cellular response to heat
- ADE3 (YGR204W), trifunctional formate-tetrahydrofolate ligase/methenyltetrahydrofolate cyclohydrolase/methylenetetrahydrofolate dehydrogenase ADE3: chromatin immunoprecipitation-chip, cellular response to heat
- TRX2 (YGR209C), thioredoxin TRX2: chromatin immunoprecipitation-chip, cellular response to heat
- CRM1 (YGR218W), exportin CRM1: chromatin immunoprecipitation-chip, cellular response to heat; chromatin immunoprecipitation-chip
- MRPL9 (YGR220C), mitochondrial 54S ribosomal protein uL3m MRPL9: chromatin immunoprecipitation-chip, cellular response to heat
- PHB2 (YGR231C), prohibitin subunit PHB2: chromatin immunoprecipitation-chip, cellular response to heat; chromatin immunoprecipitation-chip
- NAS6 (YGR232W), Nas6p: chromatin immunoprecipitation-chip
- YHB1 (YGR234W), flavohemoglobin: microarray RNA expression level
- MIC26 (YGR235C), Mic26p: chromatin immunoprecipitation-chip
- YAP1802 (YGR241C), Yap1802p: chromatin immunoprecipitation-chip, cellular response to heat; chromatin immunoprecipitation-chip
- MPC3 (YGR243W), mitochondrial pyruvate carrier: chromatin immunoprecipitation-chip, cellular response to heat; chromatin immunoprecipitation-chip
- YGR259C: microarray RNA expression level
- TNA1 (YGR260W), Tna1p: microarray RNA expression level
- YGR266W, uncharacterized protein: chromatin immunoprecipitation-chip, cellular response to heat
- SCW4 (YGR279C), putative family 17 glucosidase: chromatin immunoprecipitation-chip, cellular response to heat
- YOR1 (YGR281W), ATP-binding cassette transporter YOR1: chromatin immunoprecipitation-chip, cellular response to heat
- BGL2 (YGR282C), glucan 1,3-beta-glucosidase: microarray RNA expression level
- ERV29 (YGR284C), protein ERV29: chromatin immunoprecipitation-chip, cellular response to heat
- ZUO1 (YGR285C), zuotin: chromatin immunoprecipitation-chip, cellular response to heat
- MAL13 (YGR288W), transcription factor MAL13: chromatin immunoprecipitation-chip, cellular response to heat
- MAL12 (YGR292W), alpha-glucosidase MAL12: chromatin immunoprecipitation-chip, cellular response to heat
- YRF1-3 (YGR296W), Y' element ATP-dependent helicase protein 1 copy 3: chromatin immunoprecipitation-chip, cellular response to heat
- ECM29 (YHL030W), Ecm29p: chromatin immunoprecipitation-chip
- GOS1 (YHL031C), Gos1p: chromatin immunoprecipitation-chip, cellular response to heat; chromatin immunoprecipitation-chip
- RPL8A (YHL033C), 60S ribosomal protein eL8 RPL8A: microarray RNA expression level
- ARN2 (YHL047C), siderophore transporter: chromatin immunoprecipitation-chip, cellular response to heat
- STP2 (YHR006W), Stp2p: chromatin immunoprecipitation-chip, cellular response to heat
- SOD2 (YHR008C), superoxide dismutase SOD2: chromatin immunoprecipitation-chip, cellular response to heat
- ARG4 (YHR018C), argininosuccinate lyase ARG4: microarray RNA expression level
- DED81 (YHR019C), asparagine--tRNA ligase DED81: microarray RNA expression level
- YHR020W, proline--tRNA ligase: microarray RNA expression level
- YHR022C-A, uncharacterized protein: chromatin immunoprecipitation-chip, cellular response to heat
- MYO1 (YHR023W), myosin 1: chromatin immunoprecipitation-chip, cellular response to heat
- VMA16 (YHR026W), H(+)-transporting V0 sector ATPase subunit c'': chromatin immunoprecipitation-chip
- VMA10 (YHR039C-A), H(+)-transporting V1 sector ATPase subunit G: chromatin immunoprecipitation-chip, cellular response to heat
- BCD1 (YHR040W), Bcd1p: chromatin immunoprecipitation-chip, cellular response to heat
- YHK8 (YHR048W), Yhk8p: chromatin immunoprecipitation-chip, cellular response to heat
- PPE1 (YHR075C), phosphoprotein phosphatase methylesterase 1: chromatin immunoprecipitation-chip, cellular response to heat
- NAM8 (YHR086W), Nam8p: microarray RNA expression level
- PAL2 (YHR097C), Pal2p: chromatin immunoprecipitation-chip, cellular response to heat
- COX23 (YHR116W), Cox23p: chromatin immunoprecipitation-chip, cellular response to heat
- EPT1 (YHR123W), bifunctional diacylglycerol cholinephosphotransferase/ethanolaminephosphotransferase: chromatin immunoprecipitation-chip, cellular response to heat
- YHR131C, uncharacterized protein: chromatin immunoprecipitation-chip, cellular response to heat
- ECM14 (YHR132C), putative metallocarboxypeptidase: chromatin immunoprecipitation-chip, cellular response to heat
- YCK1 (YHR135C), serine/threonine protein kinase YCK1: chromatin immunoprecipitation-chip, cellular response to heat
- SPL2 (YHR136C), Spl2p: chromatin immunoprecipitation-chip, cellular response to heat; microarray RNA expression level
- YHR138C, uncharacterized protein: chromatin immunoprecipitation-chip, cellular response to heat
- SPS100 (YHR139C), Sps100p: microarray RNA expression level
- CRP1 (YHR146W), Crp1p: chromatin immunoprecipitation-chip, cellular response to heat; chromatin immunoprecipitation-chip
- PEX28 (YHR150W), Pex28p: chromatin immunoprecipitation-chip, cellular response to heat
- SPO16 (YHR153C), Spo16p: chromatin immunoprecipitation-chip, cellular response to heat
- RTT107 (YHR154W), Rtt107p: chromatin immunoprecipitation-chip, cellular response to heat
- SOL3 (YHR163W), 6-phosphogluconolactonase SOL3: microarray RNA expression level
- NMD3 (YHR170W), ribosome-binding protein NMD3: chromatin immunoprecipitation-chip
- ENO2 (YHR174W), phosphopyruvate hydratase ENO2: chromatin immunoprecipitation-chip, cellular response to heat
- GND1 (YHR183W), phosphogluconate dehydrogenase (decarboxylating) GND1: microarray RNA expression level
- IKI1 (YHR187W), Elongator subunit IKI1: chromatin immunoprecipitation-chip, cellular response to heat
- NBL1 (YHR199C-A), borealin: chromatin immunoprecipitation-chip, cellular response to heat
- BAT1 (YHR208W), branched-chain-amino-acid transaminase BAT1: microarray RNA expression level
- YHR214C-C, gag protein: microarray RNA expression level
- PHO12 (YHR215W), acid phosphatase PHO12: microarray RNA expression level
- CMI7 (YIL002W-A), Cmi7p: chromatin immunoprecipitation-chip, cellular response to heat
- YIA6 (YIL006W), NAD+ transporter: chromatin immunoprecipitation-chip, cellular response to heat
- NAS2 (YIL007C), Nas2p: chromatin immunoprecipitation-chip, cellular response to heat
- RPL2B (YIL018W), 60S ribosomal protein uL2 RPL2B: microarray RNA expression level
- TIM44 (YIL022W), protein translocase subunit TIM44: chromatin immunoprecipitation-chip
- YKE4 (YIL023C), Zn(2+) transporter YKE4: chromatin immunoprecipitation-chip
- ATG45 (YIL024C), Atg45p: chromatin immunoprecipitation-chip, cellular response to heat
- AGE2 (YIL044C), GTPase-activating protein AGE2: chromatin immunoprecipitation-chip, cellular response to heat
- MMF1 (YIL051C), isoleucine biosynthesis protein MMF1: microarray RNA expression level
- ARC15 (YIL062C), Arc15p: chromatin immunoprecipitation-chip, cellular response to heat
- RPN2 (YIL075C), proteasome regulatory particle base subunit RPN2: chromatin immunoprecipitation-chip
- RCI37 (YIL077C), Rci37p: chromatin immunoprecipitation-chip, cellular response to heat
- LYS12 (YIL094C), homoisocitrate dehydrogenase: microarray RNA expression level
- SLM1 (YIL105C), phosphatidylinositol 4,5-bisphosphate-binding protein: chromatin immunoprecipitation-chip, cellular response to heat
- MOB1 (YIL106W), Mob1p: chromatin immunoprecipitation-chip, cellular response to heat
- YIL108W, putative metalloendopeptidase: chromatin immunoprecipitation-chip
- SEC24 (YIL109C), COPII subunit SEC24: chromatin immunoprecipitation-chip
- HOS4 (YIL112W), Hos4p: chromatin immunoprecipitation-chip, cellular response to heat; chromatin immunoprecipitation-chip
- HIS5 (YIL116W), histidinol-phosphate transaminase: chromatin immunoprecipitation-chip, cellular response to heat
- POG1 (YIL122W), Pog1p: chromatin immunoprecipitation-chip, cellular response to heat
- KGD1 (YIL125W), alpha-ketoglutarate dehydrogenase KGD1: chromatin immunoprecipitation-chip
- RPL16A (YIL133C), 60S ribosomal protein uL13 RPL16A: microarray RNA expression level
- SLN1 (YIL147C), histidine kinase: microarray RNA expression level
- AIM20 (YIL158W), Aim20p: microarray RNA expression level
- BNR1 (YIL159W), formin BNR1: chromatin immunoprecipitation-chip, cellular response to heat
- POT1 (YIL160C), acetyl-CoA C-acyltransferase: chromatin immunoprecipitation-chip, cellular response to heat
- SUC2 (YIL162W), beta-fructofuranosidase SUC2: microarray RNA expression level
- VLD1 (YIR014W), Vld1p: chromatin immunoprecipitation-chip, cellular response to heat
- YIR016W, uncharacterized protein: chromatin immunoprecipitation-chip, cellular response to heat
- YAP5 (YIR018W), Yap5p: chromatin immunoprecipitation-chip, cellular response to heat
- DAL3 (YIR032C), ureidoglycolate hydrolase: chromatin immunoprecipitation-chip, cellular response to heat
- MGA2 (YIR033W), Mga2p: chromatin immunoprecipitation-chip, cellular response to heat
- LYS1 (YIR034C), saccharopine dehydrogenase (NAD+, L-lysine-forming): microarray RNA expression level
- PRE3 (YJL001W), proteasome core particle subunit beta 1: chromatin immunoprecipitation-chip
- OST1 (YJL002C), dolichyl-diphosphooligosaccharide--protein glycotransferase subunit OST1: chromatin immunoprecipitation-chip
- RPC17 (YJL011C), DNA-directed RNA polymerase III subunit RPC17: chromatin immunoprecipitation-chip, cellular response to heat
- MPS3 (YJL019W), Mps3p: chromatin immunoprecipitation-chip, cellular response to heat
- BBC1 (YJL020C), Bbc1p: chromatin immunoprecipitation-chip, cellular response to heat
- MHP1 (YJL042W), Mhp1p: chromatin immunoprecipitation-chip, cellular response to heat
- YJL043W, uncharacterized protein: chromatin immunoprecipitation-chip
- GYP6 (YJL044C), GTPase-activating protein GYP6: chromatin immunoprecipitation-chip
- IRC8 (YJL051W), Irc8p: chromatin immunoprecipitation-chip, cellular response to heat
- IKS1 (YJL057C), protein kinase IKS1: chromatin immunoprecipitation-chip, cellular response to heat
- NET1 (YJL076W), Net1p: chromatin immunoprecipitation-chip, cellular response to heat
- ICS3 (YJL077C), Ics3p: chromatin immunoprecipitation-chip, cellular response to heat
- ARG3 (YJL088W), ornithine carbamoyltransferase: chromatin immunoprecipitation-chip, cellular response to heat
- SRS2 (YJL092W), DNA helicase SRS2: chromatin immunoprecipitation-chip, cellular response to heat
- TOK1 (YJL093C), Tok1p: chromatin immunoprecipitation-chip, cellular response to heat
- KHA1 (YJL094C), Kha1p: chromatin immunoprecipitation-chip, cellular response to heat
- SAP185 (YJL098W), Sap185p: chromatin immunoprecipitation-chip, cellular response to heat
- SET4 (YJL105W), Set4p: chromatin immunoprecipitation-chip
- CCT7 (YJL111W), chaperonin-containing T-complex subunit CCT7: chromatin immunoprecipitation-chip, cellular response to heat
- NCA3 (YJL116C), SUN family protein NCA3: microarray RNA expression level
- RPE1 (YJL121C), ribulose-phosphate 3-epimerase RPE1: microarray RNA expression level
- LSM1 (YJL124C), Lsm1p: chromatin immunoprecipitation-chip, cellular response to heat
- ROQ1 (YJL144W), Roq1p: chromatin immunoprecipitation-chip, cellular response to heat
- DAS1 (YJL149W), SCF ubiquitin ligase complex subunit DAS1: chromatin immunoprecipitation-chip, cellular response to heat
- SNA3 (YJL151C), Sna3p: chromatin immunoprecipitation-chip, cellular response to heat
- HSP150 (YJL159W), heat shock protein HSP150: microarray RNA expression level
- PIR5 (YJL160C), beta-1,3-glucan linked protein: chromatin immunoprecipitation-chip, cellular response to heat
- ERG20 (YJL167W), bifunctional (2E,6E)-farnesyl diphosphate synthase/dimethylallyltranstransferase: microarray RNA expression level
- RPS14B (YJL191W), 40S ribosomal protein uS11 RPS14B: microarray RNA expression level
- CDC6 (YJL194W), AAA family ATPase CDC6: chromatin immunoprecipitation-chip
- ELO1 (YJL196C), fatty acid elongase ELO1: chromatin immunoprecipitation-chip
- APL1 (YJR005W), Apl1p: chromatin immunoprecipitation-chip, cellular response to heat
- SUI2 (YJR007W), translation initiation factor eIF2 subunit alpha: chromatin immunoprecipitation-chip, cellular response to heat; chromatin immunoprecipitation-chip
- ILV3 (YJR016C), dihydroxy-acid dehydratase ILV3: microarray RNA expression level
- BNA1 (YJR025C), 3-hydroxyanthranilate 3,4-dioxygenase: chromatin immunoprecipitation-chip, cellular response to heat
- YJR026W, gag protein: microarray RNA expression level
- YJR027W, gag-pol fusion protein: microarray RNA expression level
- YJR028W, gag protein: microarray RNA expression level
- CPR7 (YJR032W), peptidylprolyl isomerase CPR7: microarray RNA expression level
- RAD26 (YJR035W), DNA-dependent ATPase RAD26: chromatin immunoprecipitation-chip, cellular response to heat
- ANB1 (YJR047C), translation elongation factor eIF-5A: microarray RNA expression level
- CCT5 (YJR064W), chaperonin-containing T-complex subunit CCT5: microarray RNA expression level
- ARP3 (YJR065C), actin-related protein 3: chromatin immunoprecipitation-chip, cellular response to heat
- TOR1 (YJR066W), phosphatidylinositol kinase-related protein kinase TOR1: chromatin immunoprecipitation-chip, cellular response to heat
- LIA1 (YJR070C), deoxyhypusine monooxygenase: microarray RNA expression level
- CDC11 (YJR076C), septin CDC11: chromatin immunoprecipitation-chip, cellular response to heat
- YJR079W, uncharacterized protein: chromatin immunoprecipitation-chip, cellular response to heat
- TMH11 (YJR085C), Tmh11p: chromatin immunoprecipitation-chip
- STE18 (YJR086W), Ste18p: chromatin immunoprecipitation-chip, cellular response to heat; chromatin immunoprecipitation-chip
- GRR1 (YJR090C), SCF ubiquitin ligase complex subunit GRR1: chromatin immunoprecipitation-chip
- JJJ3 (YJR097W), Jjj3p: chromatin immunoprecipitation-chip, cellular response to heat
- YJR098C, uncharacterized protein: chromatin immunoprecipitation-chip
- YUH1 (YJR099W), ubiquitin-specific protease YUH1: chromatin immunoprecipitation-chip
- SOD1 (YJR104C), superoxide dismutase SOD1: microarray RNA expression level
- CPA2 (YJR109C), carbamoyl-phosphate synthase (glutamine-hydrolyzing) CPA2: chromatin immunoprecipitation-chip, cellular response to heat
- DMO1 (YJR120W), Dmo1p: chromatin immunoprecipitation-chip, cellular response to heat
- IBA57 (YJR122W), Iba57p: chromatin immunoprecipitation-chip, cellular response to heat; chromatin immunoprecipitation-chip
- RSF2 (YJR127C), Rsf2p: chromatin immunoprecipitation-chip, cellular response to heat
- MET5 (YJR137C), sulfite reductase (NADPH) subunit beta: chromatin immunoprecipitation-chip
- IML1 (YJR138W), GTPase-activating protein IML1: chromatin immunoprecipitation-chip
- BAT2 (YJR148W), branched-chain-amino-acid transaminase BAT2: chromatin immunoprecipitation-chip, cellular response to heat
- DAN1 (YJR150C), Dan1p: microarray RNA expression level
- CAP1 (YKL007W), Cap1p: chromatin immunoprecipitation-chip, cellular response to heat
- PAN3 (YKL025C), PAN-complex poly(A)-binding subunit PAN3: chromatin immunoprecipitation-chip, cellular response to heat
- GPX1 (YKL026C), glutathione peroxidase GPX1: chromatin immunoprecipitation-chip, cellular response to heat
- MAE1 (YKL029C), malate dehydrogenase (oxaloacetate-decarboxylating): chromatin immunoprecipitation-chip, cellular response to heat
- DCW1 (YKL046C), putative mannan endo-1,6-alpha-mannosidase: chromatin immunoprecipitation-chip, cellular response to heat
- LPX2 (YKL050C), Lpx2p: chromatin immunoprecipitation-chip, cellular response to heat
- SFK1 (YKL051W), Sfk1p: chromatin immunoprecipitation-chip
- ASK1 (YKL052C), Ask1p: chromatin immunoprecipitation-chip
- MDM35 (YKL053C-A), Mdm35p: chromatin immunoprecipitation-chip, cellular response to heat
- TOA2 (YKL058W), transcription initiation factor IIA subunit gamma: chromatin immunoprecipitation-chip
- MPE1 (YKL059C), cleavage polyadenylation factor subunit MPE1: chromatin immunoprecipitation-chip
- YKL063C, uncharacterized protein: chromatin immunoprecipitation-chip, cellular response to heat
- NUP100 (YKL068W), FG-nucleoporin NUP100: chromatin immunoprecipitation-chip, cellular response to heat
- YKL068W-A, uncharacterized protein: chromatin immunoprecipitation-chip, cellular response to heat
- STB6 (YKL072W), Stb6p: chromatin immunoprecipitation-chip, cellular response to heat; chromatin immunoprecipitation-chip
- VMA5 (YKL080W), H(+)-transporting V1 sector ATPase subunit C: chromatin immunoprecipitation-chip, cellular response to heat
- CAB3 (YKL088W), phosphopantothenoylcysteine decarboxylase complex subunit CAB3: chromatin immunoprecipitation-chip, cellular response to heat
- CWP2 (YKL096W-A), Cwp2p: chromatin immunoprecipitation-chip, cellular response to heat
- APE1 (YKL103C), metalloaminopeptidase APE1: chromatin immunoprecipitation-chip, cellular response to heat
- GFA1 (YKL104C), glutamine--fructose-6-phosphate transaminase (isomerizing) GFA1: chromatin immunoprecipitation-chip
- AAT1 (YKL106W), aspartate transaminase AAT1: chromatin immunoprecipitation-chip, cellular response to heat
- OAC1 (YKL120W), Oac1p: microarray RNA expression level
- SRP21 (YKL122C), signal recognition particle subunit SRP21: chromatin immunoprecipitation-chip, cellular response to heat
- RMA1 (YKL132C), putative tetrahydrofolate synthase: chromatin immunoprecipitation-chip, cellular response to heat
- RPT1 (YKL145W), proteasome regulatory particle base subunit RPT1: chromatin immunoprecipitation-chip
- KDX1 (YKL161C), putative protein kinase KDX1: microarray RNA expression level
- MRPL38 (YKL170W), mitochondrial 54S ribosomal protein uL14m MRPL38: chromatin immunoprecipitation-chip, cellular response to heat
- CNB1 (YKL190W), calcineurin regulatory subunit B: chromatin immunoprecipitation-chip, cellular response to heat
- TOR2 (YKL203C), phosphatidylinositol kinase-related protein kinase TOR2: chromatin immunoprecipitation-chip, cellular response to heat
- VPS1 (YKR001C), dynamin-like GTPase VPS1: chromatin immunoprecipitation-chip, cellular response to heat
- PAP1 (YKR002W), polynucleotide adenylyltransferase PAP1: chromatin immunoprecipitation-chip, cellular response to heat
- MRPL13 (YKR006C), mitochondrial 54S ribosomal protein mL50 MRPL13: chromatin immunoprecipitation-chip, cellular response to heat
- FPT1 (YKR011C), chromatin-associated RNAPIII regulator FPT1: chromatin immunoprecipitation-chip, cellular response to heat
- YKR015C, uncharacterized protein: chromatin immunoprecipitation-chip
- MIC60 (YKR016W), Mic60p: chromatin immunoprecipitation-chip
- NTR2 (YKR022C), Ntr2p: chromatin immunoprecipitation-chip, cellular response to heat
- RQT4 (YKR023W), Rqt4p: chromatin immunoprecipitation-chip, cellular response to heat
- GCN3 (YKR026C), translation initiation factor eIF2B subunit alpha: microarray RNA expression level
- DID2 (YKR035W-A), Did2p: chromatin immunoprecipitation-chip, cellular response to heat
- NAP1 (YKR048C), histone chaperone NAP1: chromatin immunoprecipitation-chip, cellular response to heat
- RPS21A (YKR057W), 40S ribosomal protein eS21 RPS21A: microarray RNA expression level
- TIF1 (YKR059W), translation initiation factor eIF4A: microarray RNA expression level
- BET3 (YKR068C), TRAPP complex core subunit BET3: chromatin immunoprecipitation-chip
- MET1 (YKR069W), uroporphyrinogen-III C-methyltransferase: chromatin immunoprecipitation-chip, cellular response to heat; chromatin immunoprecipitation-chip
- ECM4 (YKR076W), S-glutathionyl-(chloro)hydroquinone reductase: chromatin immunoprecipitation-chip, cellular response to heat
- OMA1 (YKR087C), metalloendopeptidase: microarray RNA expression level
- MLP1 (YKR095W), Mlp1p: chromatin immunoprecipitation-chip, cellular response to heat
- ESL2 (YKR096W), Esl2p: chromatin immunoprecipitation-chip, cellular response to heat
- SFI1 (YLL003W), Sfi1p: chromatin immunoprecipitation-chip, cellular response to heat
- COX17 (YLL009C), copper metallochaperone COX17: chromatin immunoprecipitation-chip, cellular response to heat
- PUF3 (YLL013C), mRNA-binding protein PUF3: chromatin immunoprecipitation-chip, cellular response to heat
- SPA2 (YLL021W), Spa2p: chromatin immunoprecipitation-chip, cellular response to heat
- SSA2 (YLL024C), Hsp70 family chaperone SSA2: microarray RNA expression level
- RIX7 (YLL034C), putative AAA family ATPase RIX7: microarray RNA expression level
- UBI4 (YLL039C), ubiquitin: chromatin immunoprecipitation-chip, cellular response to heat
- VPS13 (YLL040C), membrane morphogenesis protein VPS13: chromatin immunoprecipitation-chip
- YLL044W: microarray RNA expression level
- RPL8B (YLL045C), 60S ribosomal protein eL8 RPL8B: microarray RNA expression level
- YLL066W-B, uncharacterized protein: chromatin immunoprecipitation-chip, cellular response to heat
- IZH3 (YLR023C), Izh3p: chromatin immunoprecipitation-chip, cellular response to heat
- SED5 (YLR026C), t-SNARE syntaxin: chromatin immunoprecipitation-chip, cellular response to heat
- RSC58 (YLR033W), Rsc58p: chromatin immunoprecipitation-chip, cellular response to heat
- YLR035C-A, gag-pol fusion protein: microarray RNA expression level
- SRL2 (YLR082C), Srl2p: chromatin immunoprecipitation-chip, cellular response to heat
- EMP70 (YLR083C), Emp70p: chromatin immunoprecipitation-chip, cellular response to heat
- SUL2 (YLR092W), sulfate permease: chromatin immunoprecipitation-chip, cellular response to heat
- AVL9 (YLR114C), Avl9p: chromatin immunoprecipitation-chip, cellular response to heat
- DIP2 (YLR129W), snoRNA-binding rRNA-processing protein DIP2: chromatin immunoprecipitation-chip, cellular response to heat
- SMD3 (YLR147C), mRNA splicing protein SMD3: chromatin immunoprecipitation-chip, cellular response to heat
- YLR157C-A, gag protein: microarray RNA expression level
- YLR162W, uncharacterized protein: microarray RNA expression level
- RRT15 (YLR162W-A), Rrt15p: microarray RNA expression level
- UPS2 (YLR168C), Ups2p: chromatin immunoprecipitation-chip, cellular response to heat
- SAM1 (YLR180W), methionine adenosyltransferase SAM1: microarray RNA expression level
- ATG26 (YLR189C), sterol 3-beta-glucosyltransferase: chromatin immunoprecipitation-chip, cellular response to heat
- NCW2 (YLR194C), Ncw2p: microarray RNA expression level
- NOP56 (YLR197W), snoRNP complex protein NOP56: chromatin immunoprecipitation-chip, cellular response to heat
- ENT2 (YLR206W), epsin: chromatin immunoprecipitation-chip, cellular response to heat
- TUB4 (YLR212C), gamma-tubulin: chromatin immunoprecipitation-chip, cellular response to heat
- CDC123 (YLR215C), cell proliferation protein CDC123: chromatin immunoprecipitation-chip, cellular response to heat
- COA4 (YLR218C), Coa4p: microarray RNA expression level
- IFH1 (YLR223C), Ifh1p: chromatin immunoprecipitation-chip
- UCC1 (YLR224W), Ucc1p: chromatin immunoprecipitation-chip
- YLR227W-A, gag protein: microarray RNA expression level
- CDC42 (YLR229C), Rho family GTPase CDC42: chromatin immunoprecipitation-chip, cellular response to heat
- IRC20 (YLR247C), E3 ubiquitin-protein ligase IRC20: chromatin immunoprecipitation-chip, cellular response to heat
- YEF3 (YLR249W), translation elongation factor EF-3: chromatin immunoprecipitation-chip, cellular response to heat
- MCP2 (YLR253W), Cqd2p: chromatin immunoprecipitation-chip, cellular response to heat
- YLR256W-A, gag protein: microarray RNA expression level
- YLR257W, uncharacterized protein: microarray RNA expression level
- HSP60 (YLR259C), chaperone ATPase HSP60: microarray RNA expression level
- YPT6 (YLR262C), Rab family GTPase YPT6: chromatin immunoprecipitation-chip, cellular response to heat; chromatin immunoprecipitation-chip
- RPS28B (YLR264W), 40S ribosomal protein eS28 RPS28B: microarray RNA expression level
- SMD2 (YLR275W), mRNA splicing protein SMD2: chromatin immunoprecipitation-chip, cellular response to heat
- YSH1 (YLR277C), cleavage polyadenylation factor subunit YSH1: chromatin immunoprecipitation-chip, cellular response to heat
- GSP1 (YLR293C), Ran GTPase GSP1: microarray RNA expression level
- ATP14 (YLR295C), F1F0 ATP synthase subunit h: chromatin immunoprecipitation-chip, cellular response to heat
- YHC1 (YLR298C), Yhc1p: chromatin immunoprecipitation-chip, cellular response to heat
- ACO1 (YLR304C), aconitate hydratase ACO1: chromatin immunoprecipitation-chip, cellular response to heat
- CDA2 (YLR308W), chitin deacetylase CDA2: chromatin immunoprecipitation-chip, cellular response to heat
- IMH1 (YLR309C), Imh1p: chromatin immunoprecipitation-chip, cellular response to heat; chromatin immunoprecipitation-chip
- MRPL15 (YLR312W-A), mitochondrial 54S ribosomal protein mL57 MRPL15: chromatin immunoprecipitation-chip, cellular response to heat
- NUP2 (YLR335W), nucleoporin NUP2: microarray RNA expression level
- RPP0 (YLR340W), 60S ribosomal protein uL10 RPP0: microarray RNA expression level
- FKS1 (YLR342W), 1,3-beta-D-glucan synthase: microarray RNA expression level
- ORM2 (YLR350W), sphingolipid homeostasis protein ORM2: microarray RNA expression level

Regulator: REB1
Regulator gene: YBR049C, DNA-binding protein REB1
